Pathway figure: Schema for coupling mGluR5 to FMRP-regulated protein synthesis
Paper: The Pathophysiology of Fragile X (and What It Teaches Us about Synapses). Asha L. Bhakar, et al. Annu Rev Neurosci. ;35:417-443. PMC4327822, F6

Caption: Schema for coupling mGluR5 to FMRP-regulated protein synthesis. Several lines of evidence suggest that mGluR5 couples to FMRP-regulated protein synthesis through multiple pathways. (a) Activation of mGluR5 directly stimulates mRNA translation through the ERK signaling pathway. (b) Additionally, activation of mGluR5 can trigger dephosphorylation of FMRP by PP2A, which derepresses translation. (c) FMRP is rapidly synthesized in response to mGluR5 activation, providing a negative-feedback loop to turn off protein synthesis. (d) Several FMRP target proteins are known components of mGluR5 signaling pathways, suggesting that positive feedback may occur, particularly in the context of FX. Abbreviations: ERK, extracellular signal–regulated kinase; FMRP, fragile X mental retardation protein; FX, fragile X; mGluR, metabotropic glutamate receptor; PP2A, protein phosphatase 2A.
